EC 1.14.11.8: trimethyllysine dioxygenase (BRENDA)
Synonyms: 6-N-trimethyllysine dioxygenase, epsilon-N-trimethyllysine hydroxylase, epsilon-trimethyllysine 2-oxoglutarate dioxygenase, eta-N-trimethyllysine hydroxylase, Nepsilon-trimethyllysine hydroxylase, oxygenase, trimethyllysine di-, TML dioxygenase, TML hydroxylase, TML-alpha-ketoglutarate dioxygenase, TMLD, TMLH, TMLH-a, TMLH-b, trimethyllysine alpha-ketoglutarate dioxygenase, trimethyllysine hydroxylase
MetaCyc pathways: L-carnitine biosynthesis
BRENDA pathways: carnitine metabolism
KEGG pathways: Lysine degradation

Hulse, J.D.; Ellis, S.R.; Henderson, L.M. Carnitine biosynthesis. beta-Hydroxylation of trimethyllysine by an alpha-ketoglutarate-dependent mitochondrial dioxygenase (1978), J. Biol. Chem., 253, 1654-1659.
Organisms: Rattus norvegicus
Natural substrates and products: N6,N6,N6-trimethyl-L-lysine + 2-oxoglutarate + O2 -> 3-hydroxy-N6,N6,N6-trimethyl-L-lysine + succinate + CO2 (carnitine biosynthesis)
Substrates and products: N6,N6,N6-trimethyl-L-lysine + 2-oxoglutarate + O2 -> 3-hydroxy-N6,N6,N6-trimethyl-L-lysine + succinate + CO2 (N6,N6, N6-trimethyl-L-lysine is epsilon-N-trimethyl-L-lysine)
Cofactors: ascorbate (required)
Metals and ions: Fe2+ (required)
Localisation: mitochondrion; no activity found in microsomal or soluble fractions of liver
Source tissue: liver

Henderson, L.M.; Nelson, P.J.; Henderson, L. Mammalian enzymes of trimethyllysine conversion to trimethylaminobutyrate (1982), Fed. Proc., 41, 2843-2847.
Organisms: Bos taurus
Substrates and products: N6,N6,N6-trimethyl-L-lysine + 2-oxoglutarate + O2 -> 3-hydroxy-N6,N6,N6-trimethyl-L-lysine + succinate + CO2 (N6,N6, N6-trimethyl-L-lysine is epsilon-N-trimethyl-L-lysine)
Cofactors: ascorbate (required)
Metals and ions: Ca2+ (no stimulation); Fe2+ (required); Fe2+ (preincubation with Fe2+ in absence of other cofactors inactivates (ascorbate or dithiothreitol prevents inactivation))
Activators (+): dithiothreitol (sparing as well as augmenting effect)
Inhibitors (-): alpha-N-Acetyltrimethyllysine; citrate; Hydroxytrimethyllysine (4 stereoisomers); isocitrate; Lactate; malonate; p-chloromercuribenzoate; succinate; Zn2+
KM: 0.13 mM for N6,N6,N6-Trimethyl-L-lysine; 0.22 mM for alpha-ketoglutarate
Localisation: mitochondrion
Source tissue: kidney (cortex (67%), medulla (33%)); liver
Subunits: x * 52000 + x * 65000, SDS-PAGE
Molecular weight: 52000 Da (x * 52000 + x * 65000, SDS-PAGE); 65000 Da (x * 52000 + x * 65000, SDS-PAGE); 180000 Da (gel filtration)
pH optimum: 6.8 (assay at)
Temperature optimum: 37 °C (assay at)
Thermal stability: half-life: 5 days
Storage: 0°C, half-life: 5 days
Purification: partial

Sachan, D.S.; Hoppel, C.L. Carnitine biosynthesis. Hydroxylation of N6-trimethyl-lysine to 3-hydroxy-N6-trimethyl-lysine (1980), Biochem. J., 188, 529-534.
Organisms: Rattus norvegicus
Substrates and products: N6,N6,N6-trimethyl-L-lysine + 2-oxoglutarate + O2 -> 3-hydroxy-N6,N6,N6-trimethyl-L-lysine + succinate + CO2 (N6,N6, N6-trimethyl-L-lysine is epsilon-N-trimethyl-L-lysine)
Cofactors: ascorbate (required)
Metals and ions: Ca2+ (stimulation); FeSO4 (required)
Inhibitors (-): Mg2+; Mn2+; Zn2+
KM: 1.6 mM for trimethyllysine
Localisation: mitochondrion
Source tissue: kidney (cortex (67%), medulla (33%))

Sachan, D.S.; Broquist, H.P. Synthesis of carnitine from epsilon-N-trimethyllysine in post mitochondrial fractions of Neurospora crassa (1980), Biochem. Biophys. Res. Commun., 96, 870-875.
Organisms: Neurospora crassa
Substrates and products: N6,N6,N6-trimethyl-L-lysine + 2-oxoglutarate + O2 -> 3-hydroxy-N6,N6,N6-trimethyl-L-lysine + succinate + CO2 (N6,N6, N6-trimethyl-L-lysine is epsilon-N-trimethyl-L-lysine)
Cofactors: ascorbate (stimulation)
Metals and ions: Fe2+ (stimulation)
Localisation: cytosol

Swiegers, J.H.; Vaz, F.M.; Pretorius, I.S.; Wanders, R.J.A.; Bauer, F.F. Carnitine biosynthesis in neurospora crassa: identification of a cDNA coding for epsilon-N-trimethyllysine hydroxylase and its functional expression in Saccharomyces cerevisiae (2002), FEMS Microbiol. Lett., 210, 19-23.
Organisms: Neurospora crassa
Substrates and products: N6,N6,N6-trimethyl-L-lysine + 2-oxoglutarate + O2 -> 3-hydroxy-N6,N6,N6-trimethyl-L-lysine + succinate + CO2
Metals and ions: Fe2+ (required, Km-value: 0.046 mM)
KM: 0.133 mM for 2-oxoglutarate; 0.33 mM for N6,N6,N6-Trimethyl-L-lysine
Names used: epsilon-N-trimethyllysine hydroxylase

Vaz, F.M.; Ofman, R.; Westinga, K.; Back, J.W.; Wanders, R.J.A. Molecular and biochemical characterization of rat epsilon-N-trimethyllysine hydroxylase, the first enzyme of carnitine biosynthesis (2001), J. Biol. Chem., 276, 33512-33517.
Organisms: Homo sapiens, Mus musculus, Rattus norvegicus
Protein: TMLHE (Q9NVH6) [Homo sapiens]; Tmlhe (Q91ZE0) [Mus musculus]; Tmlhe (Q91ZW6) [Rattus norvegicus]
Natural substrates and products: N6,N6,N6-trimethyl-L-lysine + 2-oxoglutarate + O2 -> 3-hydroxy-N6,N6,N6-trimethyl-L-lysine + succinate + CO2 (first enzyme of the L-carnitine biosynthesis) [Rattus norvegicus]
Substrates and products: N6,N6,N6-trimethyl-L-lysine + 2-oxoglutarate + O2 -> 3-hydroxy-N6,N6,N6-trimethyl-L-lysine + succinate + CO2 [Homo sapiens, Rattus norvegicus]
Metals and ions: Fe2+ (Km: 0.054 mM) [Rattus norvegicus]
KM: 0.109 mM for 2-oxoglutarate [Rattus norvegicus]; 1.1 mM for N6,N6,N6-Trimethyl-L-lysine (pH 6.7, 37°C) [Rattus norvegicus]
Specific activity: 0.0586 µmol/min/mg [Rattus norvegicus]
Localisation: mitochondrion (exclusively in) [Rattus norvegicus]
Post-translational modification: proteolytic modification (the enzyme is synthesized as a 47500 Da precursor and processed to a mature protein of 43000 Da, presumably upon import into mitochondria) [Rattus norvegicus]
Subunits: dimer (2 * 43000, calculation from nucleotide sequence) [Rattus norvegicus]
Molecular weight: 43000 Da (2 * 43000, calculation from nucleotide sequence) [Rattus norvegicus]; 87000 Da (gel filtration, non-denaturing PAGE) [Rattus norvegicus]
pH optimum: 6.5-7.5 (at 37°C) [Rattus norvegicus]
Cloning: when the putative cDNA is expressed in either Escherichia coli or Saccharomyces cerevisiae no enzyme activity can be detected in lysates of theses cells. High activity can be measured in lysates of COS cells transfected with the putative rat cDNA, whereas only low activity is measured in lysates of cells transfected with the pcDNA3 vector without insert [Homo sapiens, Rattus norvegicus]
Names used: epsilon-N-trimethyllysine hydroxylase [Homo sapiens, Rattus norvegicus]

van Vlies, N.; Wanders, R.J.; Vaz, F.M. Measurement of carnitine biosynthesis enzyme activities by tandem mass spectrometry: differences between the mouse and the rat (2006), Anal. Biochem., 354, 132-139.
Organisms: Mus musculus, Rattus norvegicus
Substrates and products: N6,N6,N6-trimethyl-L-lysine + 2-oxoglutarate + O2 -> 3-hydroxy-N6,N6,N6-trimethyl-L-lysine + succinate + CO2 [Mus musculus, Rattus norvegicus]
Cofactors: ascorbate (10 mM) [Mus musculus, Rattus norvegicus]
Metals and ions: Fe2+ (absence of the cofactor Fe2+ does not completely abolish enzyme activity, even when endogenous Fe2+ is removed from the homogenate with a gel filtration column) [Mus musculus, Rattus norvegicus]
Inhibitors (-): Zn2+ (1 mM, complete inhibition) [Mus musculus, Rattus norvegicus]
Source tissue: heart [Mus musculus, Rattus norvegicus]; kidney [Mus musculus, Rattus norvegicus]; liver [Mus musculus, Rattus norvegicus]; testis [Mus musculus, Rattus norvegicus]
Names used: 6-N-trimethyllysine dioxygenase [Mus musculus, Rattus norvegicus]; TML dioxygenase [Mus musculus, Rattus norvegicus]; TMLD [Mus musculus, Rattus norvegicus]

Monfregola, J.; Cevenini, A.; Terracciano, A.; van Vlies, N.; Arbucci, S.; Wanders, R.J.; DUrso, M.; Vaz, F.M.; Ursini, M.V. Functional analysis of TMLH variants and definition of domains required for catalytic activity and mitochondrial targeting (2005), J. Cell. Physiol., 204, 839-847.
Organisms: Homo sapiens, Mus musculus
Substrates and products: N6,N6,N6-trimethyl-L-lysine + 2-oxoglutarate + O2 -> 3-hydroxy-N6,N6,N6-trimethyl-L-lysine + succinate + CO2 [Mus musculus, Homo sapiens]
Activators (+): 2-oxoglutarate (dependent) [Mus musculus, Homo sapiens]; Fe2+ (dependent) [Mus musculus, Homo sapiens]
Localisation: mitochondrion [Mus musculus, Homo sapiens]
Source tissue: brain [Mus musculus, Homo sapiens]; heart [Mus musculus, Homo sapiens]; intestine [Homo sapiens]; kidney [Mus musculus, Homo sapiens]; liver [Mus musculus, Homo sapiens]; muscle [Mus musculus, Homo sapiens]; placenta [Homo sapiens]; testis [Mus musculus]
Variants: H389L (enzyme not functional) [Mus musculus, Homo sapiens]
Cloning: expressed in COS-1 cells [Mus musculus, Homo sapiens]
Names used: eta-N-trimethyllysine hydroxylase [Mus musculus, Homo sapiens]; TMLH [Mus musculus, Homo sapiens]; TMLH-a [Mus musculus, Homo sapiens]; TMLH-b [Mus musculus, Homo sapiens]

Davis, A.T.; Monroe, T.J. Carnitine deficiency and supplementation do not affect the gene expression of carnitine biosynthetic enzymes in rats (2005), J. Nutr., 135, 761-764.
Organisms: Rattus norvegicus
Substrates and products: N6,N6,N6-trimethyl-L-lysine + 2-oxoglutarate + O2 -> 3-hydroxy-N6,N6,N6-trimethyl-L-lysine + succinate + CO2
Source tissue: kidney; liver
Names used: TMLH; trimethyllysine hydroxylase

van Vlies, N.; Ofman, R.; Wanders, R.J.; Vaz, F.M. Submitochondrial localization of 6-N-trimethyllysine dioxygenase - implications for carnitine biosynthesis (2007), FEBS J., 274, 5845-5851.
Organisms: Rattus norvegicus
Natural substrates and products: enzyme is localized to the mitochondrial matrix, product formation is limited by 6-N-trimethyllysine transport across the mitochondrial inner membrane
Localisation: mitochondrion (mitochondrial matrix, product formation is limited by 6-N-trimethyllysine transport across the mitochondrial inner membrane)
Source tissue: kidney

Furusawa, H.; Sato, Y.; Tanaka, Y.; Inai, Y.; Amano, A.; Iwama, M.; Kondo, Y.; Handa, S.; Murata, A.; Nishikimi, M.; Goto, S.; Maruyama, N.; Takahashi, R.; Ishigami, A. Vitamin C is not essential for carnitine biosynthesis in vivo: verification in vitamin C-depleted senescence marker protein-30/gluconolactonase knockout mice (2008), Biol. Pharm. Bull., 31, 1673-1679.
Organisms: Mus musculus
Protein: Tmlhe (Q91ZE0)
Natural substrates and products: N6,N6,N6-trimethyl-L-lysine + 2-oxoglutarate + O2 -> 3-hydroxy-N6,N6,N6-trimethyl-L-lysine + succinate + CO2
Activators (+): L-ascorbic acid (activates, but is not essentially required)
Function: metabolism (the enzyme catalyzes the first step in the biosynthesis of carnitine)
Localisation: mitochondrion
Variants: construction of senescence marker protein-30/gluconolactonase knockout mice, which cannot synthesize L-ascorbate in vivo, the mutant mice nevertheless produce normal levels of carnitine when fed an L-ascorbate lacking diet
Names used: 6-N-trimethyllysine dioxygenase; TMLD

Fischer, M.; Hirche, F.; Kluge, H.; Eder, K. A moderate excess of dietary lysine lowers plasma and tissue carnitine concentrations in pigs (2009), Br. J. Nutr., 101, 190-196.
Organisms: Sus scrofa
Protein: male crossbred pigs, German Landrace x Large White x Pietrain
Natural substrates and products: N6,N6,N6-trimethyl-L-lysine + 2-oxoglutarate + O2 -> 3-hydroxy-N6,N6,N6-trimethyl-L-lysine + succinate + CO2
Function: metabolism (the enzyme catalyzes the first step in the biosynthesis of carnitine, i.e. L-3-hydroxy-4-N-N-N-trimethylaminobutyrate. Lysine in protein peptide linkages undergoes methylation of the 1-amino group to yield trimethyllysine, TML, which is released upon protein degradation. Muscle is the major source of TML. The released TML is further oxidised to gamma-butyrobetaine by the action of trimethyllysine dioxygenase, 3-hydroxy-N-trimethyllysine aldolase and 4-N-trimethylaminobutyraldehyde dehydrogenase)
Expression: down-regulated (pigs fed a high-lysine diet have lower concentrations of free and total carnitine in plasma, liver, kidney and skeletal muscle than control pigs, and have an increased concentration of trimethyllysine, TML, a reduced mRNA abundance of TML dioxygenase and reduced concentrations of gamma-butyrobetaine in muscle, indicating that the conversion of trimethyllysine into gamma-butyrobetaine in muscle is impaired)
Localisation: mitochondrion
Source tissue: kidney; liver; tissue-dependent enzyme expression in case of high-lysine diet, overview; skeletal muscle (musculus longissimus dorsi and musculus semimembranosus)
Names used: TML dioxygenase; TMLD

Al Temimi, A.H.; Pieters, B.J.; Reddy, Y.V.; White, P.B.; Mecinovic, J. Substrate scope for trimethyllysine hydroxylase catalysis (2016), Chem. Commun. (Camb.), 52, 12849-12852 .
Organisms: Homo sapiens
Protein: TMLHE (Q9NVH6)
Natural substrates and products: N6,N6,N6-trimethyl-L-lysine + 2-oxoglutarate + O2 -> (3S)-3-hydroxy-N6,N6,N6-trimethyl-L-lysine + succinate + CO2
Substrates and products: NMR spectrosopic structure analysis of substrates and products, substrate specificity, overview. No or poor activity with dimethyllysine, methyllysine, lysine, D-trimethyllysine, 5-trimethylamino-1-aminopentane, trimethyllysine, 6-trimethylaminohexanoic acid, hexamethyllysine, N-acetyltrimethyllysine, trimethyldiaminobutyric acid, triethyllysine, symmetric and asymmetric dimethylarginines, mildronate, and gamma-butyrobetaine, structure-activity relationship study; N5,N5,N5-trimethyl-L-ornithine + 2-oxoglutarate + O2 -> (3S)-3-hydroxy-N5,N5,N5-trimethyl-L-ornithine + succinate + CO2; N6,N6-dimethyl-N6-ethyl-L-lysine + 2-oxoglutarate + O2 -> (3S)-3-hydroxy-N6,N6-dimethyl-N6-ethyl-L-lysine + succinate + CO2; N6,N6-dimethyl-N6-isopropyl-L-lysine + 2-oxoglutarate + O2 -> (3S)-3-hydroxy-N6,N6-dimethyl-N6-isopropyl-L-lysine + succinate + CO2; N6,N6-dimethyl-N6-propyl-L-lysine + 2-oxoglutarate + O2 -> (3S)-3-hydroxy-N6,N6-dimethyl-N6-propyl-L-lysine + succinate + CO2; N7,N7,N7-trimethyl-L-alpha-homolysine + 2-oxoglutarate + O2 -> (3S)-3-hydroxy-N7,N7,N7-trimethyl-L-alpha-homolysine + succinate + CO2
Metals and ions: Fe2+ (dependent on, non-heme Fe(II) and 2-oxoglutarate dependent oxygenase, Fe2+ is required for catalysis)
Activators (+): ascorbate (required)
Function: evolution (the enzyme belongs to the non-heme Fe(II) and 2-oxoglutarate dependent oxygenases); metabolism (trimethyllysine hydroxylase (TMLH) catalyses C-3 hydroxylation of Nepsilon-trimethyllysine in the first step of carnitine biosynthesis); residue Asp131 in TMLHis responsible for specific binding of the alpha-ammonium group of trimethyllysine; physiological function (trimethyllysine hydroxylase (TMLH) catalyses C-3 hydroxylation of Nepsilon-trimethyllysine in the first step of carnitine biosynthesis)
pH optimum: 7 (assay at)
Temperature optimum: 37 °C (assay at)
Names used: TMLH; trimethyllysine hydroxylase

Lesniak, R.; Markolovic, S.; Tars, K.; Schofield, C. Human carnitine biosynthesis proceeds via (2S,3S)-3-hydroxy-Nepsilon-trimethyllysine (2017), Chem. Commun. (Camb.), 53, 440-442 .
Organisms: Homo sapiens
Protein: TMLHE (Q9NVH6)
Natural substrates and products: N6,N6,N6-trimethyl-L-lysine + 2-oxoglutarate + O2 -> (3S)-3-hydroxy-N6,N6,N6-trimethyl-L-lysine + succinate + CO2
Metals and ions: Fe2+ (dependent on, required for catalysis)
Function: evolution (the enzyme belongs to the family of 2-oxoglutarate (2OG)-dependent oxygenases); metabolism (the enzyme catalyses the first step in mammalian biosynthesis of carnitine, which plays a crucial role in fatty acid metabolism. Carnitine biosynthesis patway, overview)
Localisation: mitochondrion
pH optimum: 7.5
Cloning: recombinant expression of the enzyme fused to MBP
Purification: recombinant MBP-taged enzyme by affinity chromatography, tag cleavage by rTEV protease, and gel filtration
Names used: Nepsilon-trimethyllysine hydroxylase; TMLH

Vijayendar Reddy, Y.; Al Temimi, A.H.; Mecinovic, J. Fluorinated trimethyllysine as a (19)F NMR probe for trimethyllysine hydroxylase catalysis (2017), Org. Biomol. Chem., 15, 1350-1354 .
Organisms: Homo sapiens
Protein: TMLHE (Q9NVH6)
Natural substrates and products: N6,N6,N6-trimethyl-L-lysine + 2-oxoglutarate + O2 -> (3S)-3-hydroxy-N6,N6,N6-trimethyl-L-lysine + succinate + CO2
Substrates and products: NMR spectrosopic structure analysis of substrates and products; N6-fluoromethyl-N6,N6-dimethyl-L-lysine + 2-oxoglutarate + O2 -> (3S)-3-hydroxy-N6-fluoromethyl-N6,N6-dimethyl-L-lysine + succinate + CO2 (Nepsilon-trimethyllysine analogue that contains the fluoromethyl group can be used as a 1H and 19F NMR probe for studies on TMLH catalysis)
Metals and ions: Fe2+ (dependent on, required for catalysis)
Activators (+): ascorbate (required)
Function: metabolism (trimethyllysine hydroxylase (TMLH) catalyses C-3 hydroxylation of Nepsilon-trimethyllysine in the first step of carnitine biosynthesis in humans); physiological function (trimethyllysine hydroxylase (TMLH) catalyses C-3 hydroxylation of Nepsilon-trimethyllysine in the first step of carnitine biosynthesis in humans)
pH optimum: 7 (assay at)
Temperature optimum: 37 °C (assay at)
Names used: TMLH; trimethyllysine hydroxylase

Reddy, Y.V.; Al Temimi, A.H.; White, P.B.; Mecinovi?, J. Evidence that trimethyllysine hydroxylase catalyzes the formation of (2S,3S)-3-hydroxy-N(epsilon)-trimethyllysine (2017), Org. Lett., 19, 400-403 .
Organisms: Homo sapiens
Protein: TMLHE (Q9NVH6)
Natural substrates and products: N6,N6,N6-trimethyl-L-lysine + 2-oxoglutarate + O2 -> (3S)-3-hydroxy-N6,N6,N6-trimethyl-L-lysine + succinate + CO2
Substrates and products: N6,N6,N6-trimethyl-L-lysine + 2-oxoglutarate + O2 -> (3S)-3-hydroxy-N6,N6,N6-trimethyl-L-lysine + succinate + CO2; N6,N6,N6-trimethyl-L-lysine + 2-oxoglutarate + O2 the enzymatic hydroxylation occurs at the C-3 site of (2S)-Nepsilon-trimethyllysine substrate. Comparative NMR spectroscopic studies (with two enantiopure synthetic standards that possess 3R and 3S stereochemistry) on the enzymatically produced (2S)-3-hydroxy-Nepsilon-trimethyllysine reveal that TMLH exclusively catalyzes the formation of (3S)-3-hydroxy-Nepsilon-trimethyl-L-lysine, not forming any (3R)-3-hydroxy-Nepsilon-trimethyl-L-lysine diastereoisomer; products: (3S)-3-hydroxy-N6,N6,N6-trimethyl-L-lysine + succinate + CO2
Metals and ions: Fe2+ dependent on, required for catalysis
Function: evolution the enzyme belongs to the family of 2-oxoglutarate (2OG)-dependent oxygenases. Members of Fe(II) and 2-oxoglutarate-dependent oxygenases catalyze stereoselective hydroxylations of unactivated C-H bonds in various (bio)molecules, including proteins, DNA, and small molecule metabolites; metabolism trimethyllysine hydroxylase (TMLH) is involved in the first step of the physiologically important carnitine biosynthesis pathway. The enzyme catalyzes C-3 hydroxylation of (2S)-Nepsilon-L-trimethyllysine, to produce 3-hydroxy-Nepsilon-L-trimethyllysine, which then undergoes three additional enzymatic steps to the final L-carnitine
Localisation: mitochondrion
Temperature optimum: 37 assay at
Names used: TMLH; trimethyllysine hydroxylase
pH Optimum: 7.5 assay at

Kazaks, A.; Makrecka-Kuka, M.; Kuka, J.; Voronkova, T.; Akopjana, I.; Grinberga, S.; Pugovics, O.; Tars, K. Expression and purification of active, stabilized trimethyllysine hydroxylase (2014), Protein Expr. Purif., 104, 1-6 .
Organisms: Homo sapiens
Protein: TMLHE (Q9NVH6)
Natural substrates and products: N6,N6,N6-trimethyl-L-lysine + 2-oxoglutarate + O2 -> (3S)-3-hydroxy-N6,N6,N6-trimethyl-L-lysine + succinate + CO2
Substrates and products: determination of the (2S,3S)-3-hydroxy-N6,N6,N6-trimethyl-L-lysine and N6,N6,N6-trimethyl-L-lysine is performed by ultraperformance liquid chromatographytandem mass spectrometry (UPLC/MS/MS) in positive ion electrospray mode
Metals and ions: Fe2+ (dependent on, required for catalysis)
Activators (+): ascorbate
KM: Michaelis-Menten kinetics; 0.636 mM for N6,N6,N6-Trimethyl-L-lysine (recombinant MBP-tagged enzyme, pH 7.0, 37°C); 0.696 mM for N6,N6,N6-Trimethyl-L-lysine (recombinant detagged enzyme, pH 7.0, 37°C)
Function: metabolism (trimethyllysine hydroxylase (TMLH) catalyses the first step in carnitine biosynthesis, the conversion of N6,N6,N6-trimethyl-L-lysine to 3-hydroxy-N6,N6,N6-trimethyl-L-lysine)
Subunits: dimer (2 * 44870, recombinant detagged enzyme, SDS-PAGE)
pH optimum: 7 (assay at)
Temperature optimum: 37 °C (assay at)
Storage: 4°C, recombinant enzyme, after storage at 4°C for 4 days, MBP-TMLH retains 96% of its activity, while detagged TMLH shows only 77% activity compared to fresh enzyme preparation
Cloning: gene TMLH, recombinant overexpression of active and stable TMLH as a His-tagged maltose-binding protein fusion in Escherichia coli strain BL21-AI. Coexpression of the enzyme with chaperones GroES/EL increases the expression level by one order of magnitude
Purification: recombinant active and stable His- and MBP-tagged TMLH from Escherichia coli strain BL21-AI by nickel or amylose affinity chromatography. It is possible that the His6-tag at the N-terminus of the fusion protein is masked and cannot be accessed by the Ni-beads. Thus, MBP affinity purification is selected as a first purification step, followed by gel filtration, His6-MBP-tag cleavage by recombinant TEV protease
Names used: TMLH; trimethyllysine hydroxylase

Wang, Y.; Vijayendar Reddy, Y.; Al Temimi, A.; Venselaar, H.; Nelissen, F.; Lenstra, D.; Mecinovic, J. Investigating the active site of human trimethyllysine hydroxylase (2019), Biochem. J., 476, 1109-1119 .
Organisms: Homo sapiens
Protein: TMLHE (Q9NVH6)
Natural substrates and products: N6,N6,N6-trimethyl-L-lysine + 2-oxoglutarate + O2 -> (3S)-3-hydroxy-N6,N6,N6-trimethyl-L-lysine + succinate + CO2
Substrates and products: N6,N6,N6-trimethyl-L-lysine + 2-oxoglutarate + O2 -> (3S)-3-hydroxy-N6,N6,N6-trimethyl-L-lysine + succinate + CO2 (recognition sites that contribute to the enzymatic activity of the enzyme (TMLH): the Fe(II)-binding H242-D244-H389 residues, R391-R398 involved in 2-oxoglutarate-binding, and several residues (D231, N334, and the aromatic cage comprised of W221, Y217 and Y234) associated with binding of (2S)-Nepsilon-trimethyllysine)
Metals and ions: Fe2+ (non-heme Fe(II)-dependent oxygenase)
KM: 0.32 mM for N6,N6,N6-Trimethyl-L-lysine (mutant enzyme D244E, pH 7.5, 37°C); 0.35 mM for 2-oxoglutarate (mutant enzyme W221F, pH 7.5, 37°C); 0.42 mM for 2-oxoglutarate (wild-type enzyme, pH 7.5, 37°C); 0.7 mM for N6,N6,N6-Trimethyl-L-lysine (mutant enzyme T269A, pH 7.5, 37°C); 1.12 mM for 2-oxoglutarate (mutant enzyme D244E, pH 7.5, 37°C); 1.18 mM for N6,N6,N6-Trimethyl-L-lysine (wild-type enzyme, pH 7.5, 37°C); 1.47 mM for N6,N6,N6-Trimethyl-L-lysine (mutant enzyme W221F, pH 7.5, 37°C); 1.97 mM for 2-oxoglutarate (mutant enzyme T269A, pH 7.5, 37°C)
Function: physiological function (the enzyme catalyzes the first step in carnitine biosynthesis)
Variants: D244E (the Km-value of the variant enzyme for N6,N6,N6-trimethyl-L-lysine is 3.7fold lower than the Km-value of the wild-type enzyme, the Km-value of the variant enzyme for 2-oxoglutarate is 2.7fold higher than the Km-value of the wild-type enzyme); T269A (the Thr269Ala variant displays high enzymatic activity (96% at 0.10 mM, 76% at 0.003 mM) for the conversion of (2S)-Nepsilon-trimethyllysine to (2S,3S)-3-hydroxy-Nepsilon-trimethyllysine); W221F (the variant displays considerably reduced enzymatic activity (32%), implying that the OH group of Tyr404 contributes to stronger interaction with the trimethylammonium group of (2S)-Nepsilon-trimethyllysine); Y217D (the variants does not display any enzymatic activity within limits of detection); Y217E (the Thr269Ala variant displays high enzymatic activity (96% at 0.10 mM, 76% at 0.003 mM) for the conversion of (2S)-Nepsilon-trimethyllysine to (2S,3S)-3-hydroxy-Ne-trimethyllysine)
Cloning: expressed in Escherichia coli BL21-AI cells
Names used: TMLH; trimethyllysine hydroxylase